# Tight junction
KEGG reference pathway map04530
Class: Cellular Processes > Cellular community - eukaryotes

Tight junctions (TJs) are essential for establishing a selectively permeable barrier to diffusion through the paracellular space between neighboring cells. TJs are composed of at least three types of transmembrane protein -occludin, claudin and junctional adhesion molecules (JAMs)- and a cytoplasmic 'plaque' consisting of many different proteins that form large complexes. These are proposed to be involved in junction assembly, barrier regulation, cell polarity, gene transcription, and other pathways.

Interactions and regulation:
- CRB3 binds PARD6 and MPP5.
- PARD6 binds MPP5 and PRKCI/PRKCZ.
- PRKCI/PRKCZ binds AMOT/AMOTL.
- PRKCI/PRKCZ activates PARD3 and LLGL by phosphorylation.
- AMOT/AMOTL inhibits ARHGAP17.
- ARHGAP17 inhibits CDC42 and RAC1.
- PARD3 inhibits TIAM1.
- TIAM1 activates RAC1.
- LLGL binds DLG1 and SCRIB.
- MPP5 binds MPP4, INADL and MPDZ.
- INADL binds AMOT/AMOTL.
- MPDZ binds AMOT/AMOTL.
- CDC42 activates PARD6.
- PPP2C/PPP2R1/PPP2R2 inhibits PRKCI/PRKCZ by dephosphorylation.
- NF2 inhibits AMOT/AMOTL.
- CLDN binds CLDN.
- CLDN binds TJP3, PARD3 and TJP1.
- TJP3 binds INADL.
- TJP1 binds TJP4.
- TJP4 binds the complex of DLG3 + DLG2.
- TJP1 binds CGN and CGNL1.
- CGN activates GATA4.
- CGN inhibits ARHGEF2.
- ARHGEF2 activates RHOA.
- RHOA activates GATA4.
- GATA4 induces expression of CLDN.
- CGNL1 inhibits ARHGEF2.
- OCLN binds OCLN.
- OCLN binds PARD3 and TJP1.
- F11R/JAM2/JAM3 binds F11R/JAM2/JAM3.
- F11R/JAM2/JAM3 binds PARD3 and TJP1.
- BVES binds BVES.
- BVES binds TJP1.
- NEDD4/NEDD4L ubiquitinates DLG3.
- MARVELD3 binds MARVELD3.
- MARVELD3 inhibits MAP3K1.
- MAP3K1 activates JNK by phosphorylation.
- JNK activates JUN by phosphorylation.
- JUN induces expression of CD1.
- TJP1 inhibits CSDA.
- CFTR binds TJP1 and SLC9A3R1.
- SLC9A3R1 binds EZR/RDX/MSN.
- EZR/RDX/MSN binds ACTB_G1.
- HSPA4 inhibits TJP1.
- The complex of CDK4 + SYMPK + CSDA binds CDK4.
- The complex of CDK4 + SYMPK + CSDA activates CCND1.
- The complex of CDK4 + SYMPK + CSDA induces expression of PCNA.
- The complex of CDK4 + SYMPK + CSDA represses expression of ERBB2 and RUNX1.
- Calcium cation activates MAP3K5.
- MAP3K5 activates MAP2K7.
- MAP2K7 activates JNK.
- JNK activates SRC.
- SRC activates TJP1 and OCLN by phosphorylation.
- PRKCE activates EZR/RDX/MSN by phosphorylation.
- TJP1 binds CTTN and VASP.
- CGN binds ARHGEF18.
- ARHGEF18 activates RHOA.
- ARHGEF18 binds INADL.
- RHOA activates ROCK1/ROCK2.
- ROCK1/ROCK2 activates MYL2.
- CTTN binds ACTR2 group (ACTR2, ACTR3, ARPC5, ARPC4, ARPC3, ARPC1A_B, ARPC2), ACTB_G1 and WHAMM/WAS.
- PPP2C/PPP2R1/PPP2R2 inhibits OCLN by dephosphorylation.
- The complex of ACTR2 group + ACTB_G1 + WHAMM/WAS binds ACTR2 group.
- PARD3 activates INADL.
- RAB13 inhibits PKA.
- PKA activates VASP by phosphorylation.
- JAM4 binds JAM4.
- JAM4 binds AIP3.
- AIP3 binds SYNPO and ACTN1_4.
- ACTN1_4 binds MICALL2.
- MICALL2 binds RAB8A/RAB8B and RAB13.
- PRKCI/PRKCZ inhibits EPB41L4B by phosphorylation.
- PRKCI/PRKCZ binds PARD6.
- PRKCI/PRKCZ activates STK11 by phosphorylation.
- EPB41L4B activates ARHGEF18.
- STK11 activates PRKAA/PRKAB/PRKAG by phosphorylation.
- STK11 activates ARHGEF18.
- PRKAA/PRKAB/PRKAG indirectly activates MYL2 by phosphorylation.
- MYL2 activates MYH9s group (MYH9s, MYL6, MYL9, MYL12).
- ACTB_G1 binds SYNPO and ACTN1_4.
- MARVELD2 binds MARVELD2.
- MARVELD2 binds TJP1 and TUBA.
- TUBA activates CDC42.
- CDC42 activates WHAMM/WAS.
- WHAMM/WAS binds ACTR2 group and ACTB_G1.
- ACTR2 group binds ACTB_G1.
- TJP1 binds TUBA.
- F11R binds F11R.
- F11R binds AF6.
- AF6 binds TJP1/TJP2 and RAP1A.
- RAP1A indirectly activates ITGB1.
- TJP1/TJP2 binds RAPGEF2.
- RAPGEF2 activates RAP2C.
- RAP2C inhibits RHOA.
- F11R binds RAPGEF6 and TJP1/TJP2.
- RAPGEF6 activates RAP1A.

Orthologs on the map:
- cyclin-dependent kinase 4 (CDK4, K02089) [EC 2.7.11.22]: human CDK4
- serine/threonine-protein phosphatase 2A regulatory subunit A (PPP2R1, K03456): human PPP2R1A, PPP2R1B; budding yeast TPD3
- partitioning defective protein 3 (PARD3, K04237): human PARD3
- protein kinase A (PKA, K04345) [EC 2.7.11.11]: human PRKACA, PRKACB, PRKACG, PRKX; budding yeast TPK1, TPK3, TPK2
- Ras-related protein Rap-1A (RAP1A, K04353): human RAP1A
- serine/threonine-protein phosphatase 2A regulatory subunit B (PPP2R2, K04354): human PPP2R2A, PPP2R2B, PPP2R2C, PPP2R2D; budding yeast CDC55
- serine/threonine-protein phosphatase 2A catalytic subunit (PPP2C, K04382) [EC 3.1.3.16]: human PPP2CA, PPP2CB; budding yeast PPH21, PPH22
- Ras-related C3 botulinum toxin substrate 1 (RAC1, K04392): human RAC1
- cell division control protein 42 (CDC42, K04393): human CDC42; budding yeast CDC42
- mitogen-activated protein kinase kinase kinase 1 (MAP3K1, MEKK1, K04416) [EC 2.7.11.25]: human MAP3K1
- mitogen-activated protein kinase kinase kinase 5 (MAP3K5, ASK1, K04426) [EC 2.7.11.25]: human MAP3K5
- mitogen-activated protein kinase kinase 7 (MAP2K7, MKK7, K04431) [EC 2.7.12.2]: human MAP2K7
- mitogen-activated protein kinase 8/9/10 (c-Jun N-terminal kinase) (JNK, K04440) [EC 2.7.11.24]: human MAPK8, MAPK9, MAPK10
- transcription factor AP-1 (JUN, K04448): human JUN
- G1/S-specific cyclin-D1 (CCND1, K04503): human CCND1
- Ras homolog gene family, member A (RHOA, K04513): human RHOA; budding yeast RHO1
- Rho-associated protein kinase 1 (ROCK1, K04514) [EC 2.7.11.39]: human ROCK1, ROCK2
- proliferating cell nuclear antigen (PCNA, K04802): human PCNA; budding yeast POL30
- voltage-dependent calcium channel L type alpha-1D (CACNA1D, CAV1.3, K04851): human CACNA1D
- cystic fibrosis transmembrane conductance regulator (CFTR, ABCC7, K05031) [EC 5.6.1.6]: human CFTR
- receptor tyrosine-protein kinase erbB-2 (ERBB2, HER2, K05083) [EC 2.7.10.1]: human ERBB2
- atrophin-1 interacting protein 3 (BAI1-associated protein 1) (AIP3, WWP3, K05631): human MAGI1
- actin beta/gamma 1 (ACTB_G1, K05692): human ACTB, ACTG1
- actinin alpha 1/4 (ACTN1_4, K05699): human ACTN4, ACTN1, ACTN2, ACTN3
- tight junction protein 1 (TJP1, ZO1, K05701): human TJP1
- afadin (AF6, MLLT4, K05702): human AFDN
- tyrosine-protein kinase Src (SRC, K05704) [EC 2.7.10.2]: human SRC
- integrin beta 1 (ITGB1, CD29, K05719): human ITGB1
- T-lymphoma invasion and metastasis-inducing protein 1 (TIAM1, K05731): human TIAM1
- Wiskott-Aldrich syndrome protein (WAS, K05747): human WAS, WASL
- actin related protein 2/3 complex, subunit 5 (ARPC5, K05754): human ARPC5, ARPC5L; budding yeast ARC15
- actin related protein 2/3 complex, subunit 4 (ARPC4, K05755): human ARPC4; budding yeast ARC19
- actin related protein 2/3 complex, subunit 3 (ARPC3, K05756): human ARPC3; budding yeast ARC18
- actin related protein 2/3 complex, subunit 1A/1B (ARPC1A_B, K05757): human ARPC1B, ARPC1A; budding yeast ARC40
- actin related protein 2/3 complex, subunit 2 (ARPC2, K05758): human ARPC2; budding yeast ARC35
- radixin (RDX, K05762): human RDX
- moesin (MSN, K05763): human MSN
- atypical protein kinase C iota type (PRKCI, K06069) [EC 2.7.11.13]: human PRKCI, PRKCZ
- claudin (CLDN, K06087): human CLDN24, CLDN34, CLDN16, CLDN4, CLDN3, CLDN7, CLDN23, CLDN19, CLDN14, CLDN15, CLDN17, CLDN20, CLDN11, CLDN18, CLDN22, CLDN25, CLDN5, CLDN12, CLDN10, CLDN8, CLDN6, CLDN2, CLDN1, CLDN9
- occludin (OCLN, K06088): human OCLN
- junctional adhesion molecule 1 (F11R, JAM1, K06089): human F11R
- crumbs 3 (CRB3, K06090): human CRB3
- MAGUK p55 subfamily member 5 (MPP5, PALS1, K06091): human PALS1
- InaD-like protein (INADL, PATJ, K06092): human PATJ
- partitioning defective protein 6 (PARD6, K06093): human PARD6A, PARD6G, PARD6B
- lethal(2) giant larvae protein (LLGL, K06094): human LLGL2, LLGL1
- multiple PDZ domain protein (MPDZ, MUPP1, K06095): human MPDZ
- tight junction protein 3 (TJP3, ZO3, K06097): human TJP3
- tight junction protein 2 (TJP2, ZO2, K06098): human TJP2
- cold shock domain protein A (CSDA, ZONAB, K06099): human YBX3
- symplekin (SYMPK, K06100): human SYMPK; budding yeast PTA1
- cingulin (CGN, K06102): human CGN
- angiomotin like (AMOTL, K06104): human AMOTL1, AMOTL2
- tight junction protein 4 (TJP4, PILT, K06105): human TJAP1
- cortactin (CTTN, EMS1, K06106): human CTTN, HCLS1
- Ras-related protein Rab-13 (RAB13, K06109): human RAB13
- vasodilator-stimulated phosphoprotein (VASP, K06274): human VASP
- T-cell surface glycoprotein CD1 (CD1, K06448): human CD1A, CD1B, CD1C, CD1D, CD1E
- junctional adhesion molecule 2 (JAM2, CD322, K06735): human JAM2
- junctional adhesion molecule 3 (JAM3, K06785): human JAM3
- junctional adhesion molecule 4 (JAM4, JCAM, K06786): human IGSF5
- 5'-AMP-activated protein kinase, catalytic alpha subunit (PRKAA, AMPK, K07198) [EC 2.7.11.31]: human PRKAA1, PRKAA2
- 5'-AMP-activated protein kinase, regulatory beta subunit (PRKAB, K07199): human PRKAB1, PRKAB2
- 5'-AMP-activated protein kinase, regulatory gamma subunit (PRKAG, K07200): human PRKAG2, PRKAG3, PRKAG1; budding yeast SNF4
- serine/threonine-protein kinase 11 (STK11, LKB1, K07298) [EC 2.7.11.1]: human STK11
- tubulin alpha (TUBA, K07374): human TUBA1B, TUBA3E, TUBA3D, TUBA8, TUBA4A, TUBA3C, TUBA1A, TUBAL3, TUBA4B, TUBA1C; budding yeast TUB1, TUB3
- Ras-related protein Rap-2C (RAP2C, K07839): human RAP2C
- Ras-related protein Rab-8A (RAB8A, MEL, K07901): human RAB8A; budding yeast SEC4
- Ras-related protein Rab-8B (RAB8B, K07902): human RAB8B
- ezrin (EZR, VIL2, K08007): human EZR
- Rap guanine nucleotide exchange factor 2 (RAPGEF2, PDZGEF1, K08018): human RAPGEF2
- Rap guanine nucleotide exchange factor 6 (RAPGEF6, PDZGEF2, K08020): human RAPGEF6
- runt-related transcription factor 1 (RUNX1, AML1, K08367): human RUNX1
- GATA-binding protein 4 (GATA4, K09183): human GATA4
- heat shock 70kDa protein 4 (HSPA4, K09489): human HSPA4
- myosin regulatory light chain 2 (MYL2, K10351): human MYL2
- myosin heavy chain 9/10/11/14 (MYH9s, K10352): human MYH15, MYH1, MYH2, MYH3, MYH4, MYH6, MYH7, MYH8, MYH9, MYH10, MYH11, MYH7B, MYH14, MYH13; budding yeast MYO1
- E3 ubiquitin-protein ligase NEDD4 (NEDD4, RSP5, K10591) [EC 2.3.2.26]: human NEDD4; budding yeast RSP5
- discs large protein 2 (DLG2, K12075): human DLG2, DLG3
- disks large protein 1 (DLG1, K12076): human DLG1
- myosin light chain 6 (MYL6, K12751): human MYL6B, MYL6
- myosin regulatory light chain 9 (MYL9, K12755): human MYL9
- myosin regulatory light chain 12 (MYL12, K12757): human MYL12B, MYL12A
- Rho guanine nucleotide exchange factor 2 (ARHGEF2, GEF-H1, K12791): human ARHGEF2
- E3 ubiquitin-protein ligase NEDD4-like (NEDD4L, K13305) [EC 2.3.2.26]: human NEDD4L
- sodium/hydrogen exchange regulatory cofactor NHE-RF1 (SLC9A3R1, NHERF1, K13365): human NHERF1
- protein scribble (SCRIB, K16175): human SCRIB
- merlin (NF2, K16684): human NF2
- angiomotin (AMOT, K16819): human AMOT
- actin-related protein 2 (ACTR2, ARP2, K17260): human ACTR2; budding yeast ARP2
- MARVEL domain-containing protein 2 (MARVELD2, K17291): human MARVELD2
- Rho-associated protein kinase 2 (ROCK2, K17388) [EC 2.7.11.39]: human ROCK2
- novel protein kinase C epsilon type (PRKCE, K18050) [EC 2.7.11.13]: human PRKCE
- actin-related protein 3 (ACTR3, ARP3, K18584): human ACTR3, ACTR3B, ACTR3C; budding yeast ARP3
- atypical protein kinase C zeta type (PRKCZ, K18952) [EC 2.7.11.13]: human PRKCZ
- WASP homolog-associated protein with actin, membranes and microtubules (WHAMM, K20479): human WHAMM
- Rho GTPase-activating protein 17 (ARHGAP17, RICH1, K20638): human ARHGAP17
- A-kinase anchor protein 18 (ARHGEF18, K21066): human ARHGEF18
- MICAL-like protein 2 (MICALL2, JRAB, K21068): human MICALL2
- discs large protein 3 (DLG3, K21098): human DLG3
- MARVEL domain-containing protein 3 (MARVELD3, K21099): human MARVELD3
- blood vessel epicardial substance (BVES, POPDC1, K21108): human POPDC1
- MAGUK p55 subfamily member 4 (MPP4, K21109): human MPP4
- cingulin-like protein 1 (CGNL1, K21110): human CGNL1
- band 4.1-like protein 4B (EPB41L4B, EHM2, K21111): human EPB41L4B
- synaptopodin (SYNPO, K21112): human SYNPO

Compounds:
- Calcium cation (C00076)

Network elements (human):
- The Scribble/Dlg/Lgl polarity module (N00340)
- CRB3-Pals1-PATJ complex (N00344)
- Tight junction-Actin signaling pathway (N01287)

Related pathways:
- Adherens junction (map04520)
- Regulation of actin cytoskeleton (map04810)

Cross-references:
- GO: 0005923

References:
- Zihni C et al. Tight junctions: from simple barriers to multifunctional molecular gates. Nat Rev Mol Cell Biol 17:564-80 (2016) doi:10.1038/nrm.2016.80
- Martin-Belmonte F and Perez-Moreno M. Epithelial cell polarity, stem cells and cancer. Nat Rev Cancer 12:23-38 (2011) doi:10.1038/nrc3169
- Weber C et al. The role of junctional adhesion molecules in vascular inflammation. Nat Rev Immunol 7:467-77 (2007) doi:10.1038/nri2096
- Miyoshi J and Takai Y. Molecular perspective on tight-junction assembly and epithelial polarity. Adv Drug Deliv Rev 57:815-55 (2005) doi:10.1016/j.addr.2005.01.008
- Mertens AE et al. Tiam1 takes PARt in cell polarity. Trends Cell Biol 16:308-16 (2006) doi:10.1016/j.tcb.2006.04.001
- Shin K et al. Tight junctions and cell polarity. Annu Rev Cell Dev Biol 22:207-35 (2006) doi:10.1146/annurev.cellbio.22.010305.104219
- Kooistra MR et al. Rap1: a key regulator in cell-cell junction formation. J Cell Sci 120:17-22 (2007) doi:10.1242/jcs.03306
- Gonzalez-Mariscal L et al. Crosstalk of tight junction components with signaling pathways. Biochim Biophys Acta 1778:729-56 (2008) doi:10.1016/j.bbamem.2007.08.018
- Assemat E et al. Polarity complex proteins. Biochim Biophys Acta 1778:614-30 (2008) doi:10.1016/j.bbamem.2007.08.029
- Iden S and Collard JG. Crosstalk between small GTPases and polarity proteins in cell polarization. Nat Rev Mol Cell Biol 9:846-59 (2008) doi:10.1038/nrm2521
- Rosse C et al. PKC and the control of localized signal dynamics. Nat Rev Mol Cell Biol 11:103-12 (2010) doi:10.1038/nrm2847
- Terry S et al. Rho signaling and tight junction functions. Physiology (Bethesda) 25:16-26 (2010) doi:10.1152/physiol.00034.2009
- Russ PK et al. Bves modulates tight junction associated signaling. PLoS One 6:e14563 (2011) doi:10.1371/journal.pone.0014563
- Citi S et al. Regulation of small GTPases at epithelial cell-cell junctions. Mol Membr Biol 28:427-44 (2011) doi:10.3109/09687688.2011.603101
- Lickert H and Van Campenhout CA. Evolution of the Discs large gene family provides new insights into the establishment of apical epithelial polarity and the etiology of mental retardation. Commun Integr Biol 5:287-90 (2012) doi:10.4161/cib.19792
- Spadaro D et al. The control of gene expression and cell proliferation by the epithelial apical junctional complex. Essays Biochem 53:83-93 (2012) doi:10.1042/bse0530083
- Moleirinho S et al. The Angiomotins--from discovery to function. FEBS Lett 588:2693-703 (2014) doi:10.1016/j.febslet.2014.02.006
- Rodriguez-Boulan E and Macara IG. Organization and execution of the epithelial polarity programme. Nat Rev Mol Cell Biol 15:225-42 (2014) doi:10.1038/nrm3775
- Gonzalez-Mariscal L et al. Tight junctions and the regulation of gene expression. Semin Cell Dev Biol 36:213-23 (2014) doi:10.1016/j.semcdb.2014.08.009
- Mack NA and Georgiou M. The interdependence of the Rho GTPases and apicobasal cell polarity. Small GTPases 5:10 (2014) doi:10.4161/21541248.2014.973768
- Citi S et al. Epithelial junctions and Rho family GTPases: the zonular signalosome. Small GTPases 5:1-15 (2014) doi:10.4161/21541248.2014.973760
- Zihni C and Terry SJ. RhoGTPase signalling at epithelial tight junctions: Bridging the GAP between polarity and cancer. Int J Biochem Cell Biol 64:120-5 (2015) doi:10.1016/j.biocel.2015.02.020
- Nakano A and Takashima S. LKB1 and AMP-activated protein kinase: regulators of cell polarity. Genes Cells 17:737-47 (2012) doi:10.1111/j.1365-2443.2012.01629.x
- Patrie KM et al. Interaction of two actin-binding proteins, synaptopodin and alpha-actinin-4, with the tight junction protein MAGI-1. J Biol Chem 277:30183-90 (2002) doi:10.1074/jbc.M203072200
- Yamamura R et al. The interaction of JRAB/MICAL-L2 with Rab8 and Rab13 coordinates the assembly of tight junctions and adherens junctions. Mol Biol Cell 19:971-83 (2008) doi:10.1091/mbc.E07-06-0551
- Monteiro AC et al. JAM-A associates with ZO-2, afadin, and PDZ-GEF1 to activate Rap2c and regulate epithelial barrier function. Mol Biol Cell 24:2849-60 (2013) doi:10.1091/mbc.E13-06-0298
- PubMed ids linked to this entry: 12042308, 15820555, 16650994, 16771626, 17182900, 17525755, 17950242, 18005931, 18094055, 18946474, 20094051, 20134025, 21283798, 21781017, 22169974, 22892070, 22896795, 22928510, 23885123, 24548561, 24651541, 25152334, 25469537, 25483301, 25757376, 27353478
